An enzyme

Reaction:
* UDP-N-acetyl-alpha-D-galactosamine + glycoprotein-alpha-L-fucosyl-(1->2)-D-galactose = UDP + glycoprotein-N-acetyl-alpha-D-galactosaminyl-(1->3)-[alpha-L-fucosyl-(1->2)]-D-galactose

Reactions in KEGG:
* UDP-N-acetyl-D-galactosamine + alpha-L-Fucosyl-1,2-beta-D-galactoside <=> UDP + N-Acetyl-alpha-D-galactosaminyl-(1,3)-[alpha-L-fucosyl-(1,2)]-D-galactoside (R04423)
* UDP-N-acetyl-D-galactosamine + IV2Fuc-Lc4Cer <=> UDP + Type IA glycolipid (R06167)
* UDP-N-acetyl-D-galactosamine + IV2Fuc-nLc4Cer <=> UDP + Type II A antigen (R06187)
* UDP-N-acetyl-D-galactosamine + G00074 <=> UDP + Type IIIAb (R06191)
* UDP-N-acetyl-D-galactosamine + VI2Fuc-nLc6 <=> UDP + G00072 (R06193)
* UDP-N-acetyl-D-galactosamine + Type IIIH glycolipid <=> UDP + Type IIIA glycolipid (R06197)
* Globo-H + UDP-N-acetyl-D-galactosamine <=> Globo-A + UDP (R13171)

Substrates:
* UDP-N-acetyl-alpha-D-galactosamine; glycoprotein-alpha-L-fucosyl-(1->2)-D-galactose

Products:
* UDP; glycoprotein-N-acetyl-alpha-D-galactosaminyl-(1,3)-[alpha-L-fucosyl-(1,2)]-D-galactose

Pathways:
* Glycosphingolipid biosynthesis - lacto and neolacto series (map00601)
* Glycosphingolipid biosynthesis - globo and isoglobo series (map00603)
* Metabolic pathways (map01100)

Name of this enzyme: glycoprotein-fucosylgalactoside alpha-N-acetylgalactosaminyltransferase
EC 2.4.1.40
Class: Transferases > Glycosyltransferases > Hexosyltransferases
Systematic name: UDP-N-acetyl-alpha-D-galactosamine:glycoprotein-alpha-L-fucosyl-(1->2)-D-galactose 3-N-acetyl-D-galactosaminyltransferase
Also called: A-transferase; histo-blood group A glycosyltransferase (Fucalpha1->2Galalpha1->3-N-acetylgalactosaminyltransferase); UDP-GalNAc:Fucalpha1->2Galalpha1->3-N-acetylgalactosaminyltransferase; alpha-3-N-acetylgalactosaminyltransferase; blood-group substance alpha-acetyltransferase; blood-group substance A-dependent acetylgalactosaminyltransferase; fucosylgalactose acetylgalactosaminyltransferase; histo-blood group A acetylgalactosaminyltransferase; histo-blood group A transferase; UDP-N-acetyl-D-galactosamine:alpha-L-fucosyl-1,2-D-galactose 3-N-acetyl-D-galactosaminyltransferase; UDP-N-acetyl-D-galactosamine:glycoprotein-alpha-L-fucosyl-(1,2)-D-galactose 3-N-acetyl-D-galactosaminyltransferase

Comment:
* Acts on blood group substance, and can use a number of 2-fucosyl-galactosides as acceptors.

Orthologs:
* histo-blood group ABO system transferase (ABO, K00709): human ABO

History:
* EC 2.4.1.40 created 1972, modified 1999

References:
* Kobata A et al. An enzymic basis for blood type A in humans. Arch Biochem Biophys 124:609-12 (1968) PMID:5661629
* Takeya A et al. Complete purification and characterization of alpha-3-N-acetylgalactosaminyltransferase encoded by the human blood group A gene. J Biochem (Tokyo) 107:360-8 (1990) PMID:2341371
* Yates AD et al. Characterisation of a blood-group A-active tetrasaccharide synthesised by a blood-group B gene-specified glycosyltransferase. Carbohydr Res 130:251-60 (1984) PMID:6434182
